TMCC2: innate immunity interactions
Curated in InnateDB. Organism: Homo sapiens.

AES interacts with TMCC2 (physical association). two hybrid, PMID 25416956